MNXR203515: isoflavone 3'-O-methyltransferase

Reaction: S-adenosyl-L-homocysteine (MNXM1102167) + a 3'-methoxyisoflavone (MNXM1561459) + H(+) (MNXM1) = S-adenosyl-L-methionine (MNXM1363767) + a 3'-hydroxyisoflavone (MNXM1561458)
Mass and charge balanced.
EC numbers: 2.1.1.398 (isoflavone 3'-O-methyltransferase)

The same reaction in each source database:
- Rhea 82175: a 3'-hydroxyisoflavone + S-adenosyl-L-methionine = a 3'-methoxyisoflavone + S-adenosyl-L-homocysteine + H(+)
